Ortholog: galactoside 3(4)-fucosyltransferase 3
KEGG ortholog K00716
Symbol: FUT3
EC: 2.4.1.65

## Reactions catalysed
- GDP-L-fucose + Paragloboside <=> GDP + III3Fuc-nLc4Cer (R06025)
- GDP-L-fucose + nLc6Cer <=> GDP + V3Fuc-nLc6Cer (R06038)
- GDP-L-fucose + nLc8Cer <=> GDP + G00084 (R06039)
- GDP-L-fucose + Sialyl-3-paragloboside <=> GDP + IV3NeuAc,III3Fuc-nLc4Cer (R06075)
- GDP-L-fucose + VI2Fuc-nLc6 <=> GDP + G00081 (R06076)
- GDP-L-fucose + IV2Fuc-nLc4Cer <=> GDP + III3,IV2Fuc-nLc4Cer (R06095)
- GDP-L-fucose + Lc4Cer <=> GDP + Fuc-Lc4Cer (R06155)
- GDP-L-fucose + Type IA glycolipid <=> GDP + ALeb glycolipid (R06162)
- GDP-L-fucose + IV2Fuc-Lc4Cer <=> GDP + IV2Fuc,III4Fuc-Lc4Cer (R06163)
- GDP-L-fucose + Type IB glycolipid <=> GDP + BLeb glycolipid (R06164)
- GDP-L-fucose + 3'-isoLM1 <=> GDP + Fuc-3'-isoLM1 (R06165)
- GDP-L-fucose + V3Fuc-nLc6Cer <=> GDP + V3Fuc,III3Fuc-nLc6Cer (R06221)
- GDP-L-fucose + G00084 <=> GDP + G00085 (R06222)
- GDP-L-fucose + G00085 <=> GDP + G00086 (R06224)
- GDP-L-fucose + G00081 <=> GDP + Trifucosyl Lewis y (R06227)
- GDP-L-fucose + nLc6Cer <=> GDP + III3Fuc-nLc6Cer (R06230)
- Type II A antigen + GDP-L-fucose <=> III3,IV2Fuca,IV3GalNAca-nLc4-Cer + GDP (R13173)
- Type II B antigen + GDP-L-fucose <=> III3,IV2Fuca,IV3Gala-nLc4-Cer + GDP (R13174)

## Pathways
- Glycosphingolipid biosynthesis - lacto and neolacto series (map00601)
- Metabolic pathways (map01100)

## Functional classification
- KEGG Orthology (KO) > Brite Hierarchies > Protein families: metabolism > Glycosyltransferases
- Enzymes > 2. Transferases > 2.4  Glycosyltransferases > 2.4.1  Hexosyltransferases > 2.4.1.65  3-galactosyl-N-acetylglucosaminide 4-alpha-L-fucosyltransferase
- Glycosyltransferases > Glycan extension > Lewis blood group
- Glycosyltransferase reactions [br08203.html] > Fucosyltransferase reactions

## Genes in model organisms
- Homo sapiens (human): FUT3

## Cross-references
- GO: 0017060
- CAZy: GT10

## References
- Kukowska-Latallo JF et al. A cloned human cDNA determines expression of a mouse stage-specific embryonic antigen and the Lewis blood group alpha(1,3/1,4)fucosyltransferase. Genes Dev 4:1288-303 (1990) PMID:1977660
